Drug: Aranidipine (JAN/INN)
KEGG drug D01562
Also called: Sapresta (TN)

[Properties]
* Formula: C19H20N2O7
* Exact mass: 388.1271
* Mol weight: 388.37

[Efficacy]
* Antihypertensive, Calcium channel blocker

[Targets]
* CACNA1-L

[Pathways of the targets]
* Calcium signaling pathway (hsa04020)
* Cardiac muscle contraction (hsa04260)
* Adrenergic signaling in cardiomyocytes (hsa04261)
* Vascular smooth muscle contraction (hsa04270)

[Metabolism]
* Enzyme: CYP3A4

[Class]
* Cardiovascular agent
* DG01575  Calcium channel blocker
* DG01496  Calcium channel L type blocker
* DG01573  Calcium channel T type blocker
* DG03231  Antihypertensive
* DG01928  Dihydropyridine calcium channel blocker
* Metabolizing enzyme substrate
* DG01633  CYP3A/CYP3A4 substrate
* DG02913  CYP3A4 substrate

[Classification]
* Drug groups > Cardiovascular agent > DG01575  Calcium channel blocker > DG01496  Calcium channel L type blocker
* Drug groups > Cardiovascular agent > DG01575  Calcium channel blocker > DG01573  Calcium channel T type blocker
* Drug groups > Cardiovascular agent > DG03231  Antihypertensive > DG01928  Dihydropyridine calcium channel blocker
* Drug groups > Metabolizing enzyme substrate > DG01633  CYP3A/CYP3A4 substrate > DG02913  CYP3A4 substrate
* Target-based classification of drugs > Ion channels > Voltage-gated ion channels > Calcium channels > CACNA1-L
* Drug metabolizing enzymes and transporters [br08309.html] > Drug metabolizing enzymes

[Comment]
* Dihydropyridine derivative

[Cross-references]
* CAS: 86780-90-7
* PubChem: 7848625
* LigandBox: D01562
* NIKKAJI: J353.474J J511.078E
